hsa-miR-7843-3p
Homo sapiens, miRTarBase

Content: experimentally tested microRNA to target interactions; genes are those of the organism named

Weak evidence from HITS-CLIP, PMID 19536157 (8):
- ATP13A4 (ATPase 13A4)
- DGKI (diacylglycerol kinase iota)
- MIA3 (MIA SH3 domain ER export factor 3)
- PSG4 (pregnancy specific beta-1-glycoprotein 4)
- SERP1 (stress associated endoplasmic reticulum protein 1)
- SRGAP1 (SLIT-ROBO Rho GTPase activating protein 1)
- TOM1 (target of myb1 membrane trafficking protein)
- ZNF391 (zinc finger protein 391)

Weak evidence from HITS-CLIP, PMID 23313552 (1):
CBX2

Weak evidence from HITS-CLIP, PMID 23706177 (1):
DUSP19

Weak evidence from HITS-CLIP, PMID 23824327 (10):
- MDM2 (MDM2 proto-oncogene)
- RALY (RALY heterogeneous nuclear ribonucleoprotein)
- STOX2 (storkhead box 2)
- KNL1 (kinetochore scaffold 1)
- EHD3 (EH domain containing 3)
- PDE3A (phosphodiesterase 3A)
- ZNF225 (zinc finger protein 225)
- STRIP2 (striatin interacting protein 2)
- LMBR1L (limb development membrane protein 1 like)
- PELI3 (pellino E3 ubiquitin protein ligase family member 3)

Weak evidence from PAR-CLIP, PMID 20371350 (3):
RAD23B, FOXK1, PRP4K

Weak evidence from PAR-CLIP, PMID 21572407 (4):
ARID5B, ARSK, CRK, WIPI2

Weak evidence from PAR-CLIP, PMID 22012620 (5):
ALX1, FANCA, NKIRAS2, OTULINL, STC2

Weak evidence from PAR-CLIP, PMID 22100165 (12):
ZDHHC2 RHCG SLFN5 CAPZA1 SMIM19 ADAMTS5 PCDH9 ZNF510 LRRC1 RORA TEX35 CDX1

Weak evidence from PAR-CLIP, PMID 22291592 (6):
BTG1, RPL35A, COL9A2, KLHL11, CCR6, PRELID2

Weak evidence from PAR-CLIP, PMID 23446348 (2):
- ARPP19 (cAMP regulated phosphoprotein 19)
- PLRG1 (pleiotropic regulator 1)

Weak evidence from PAR-CLIP, PMID 23592263 (8):
SFMBT2 SACK1H CD4 RRM2 NKD2 DDX19A SHOC2 NEDD4L

Weak evidence from PAR-CLIP, PMID 23708386 (2):
ANKRD24 TMEM167A

Weak evidence from PAR-CLIP, PMID 26701625 (4):
- ISY1-RAB43 (ISY1-RAB43 readthrough)
- HNRNPA2B1 (heterogeneous nuclear ribonucleoprotein A2/B1)
- SBNO1 (strawberry notch homolog 1)
- RAB43 (RAB43, member RAS oncogene family)

Weak evidence from PAR-CLIP, PMID 27292025 (6):
C3, COTL1, DENND2C, RASSF9, SPTBN5, TPM3
